Enzyme: waaP
Organism: Pseudomonas aeruginosa
Source: iPTMnet
Note: the organism is that of the substrates

Substrates (phosphorylation sites) (1):
- waaP (lipopolysaccharide kinase WaaP): Y165 (UniProt); Y211 (UniProt); Y231 (UniProt); Y258 (UniProt); Y264 (UniProt); Y30 (UniProt); Y48 (UniProt); Y98 (UniProt); PMID 11741974
